The DUF2490 Putative Beta Barrel Porin (DUF2490) Family (TC 1.B.81)

Transporter Classification Database family. Class 1: Channels/Pores; subclass 1.B: β-Barrel Porins. Superfamily: Outer Membrane Pore-forming Protein I (OMPP-I) Superfamily.

The DUF2490 family consists of Gram negative bacterial proteins, mostly from Proteobacteria and Bacteroidetes, of about 210 to 280 aas and usually 10 - 12 putative beta strands in a probable beta-barrel as predicted with PRED-TMBB. These proteins show sequence similarity to members of 1.B.35.2 and therefore probably belong to Porin Superfamily I. On this basis, they are assumed to be porins even though there is no direct experimental evidence to prove it.